inhibition, EKR1/2 signaling pathway leads to Aberrant, synaptic formation and plasticity
Key event relationship 3121, AOP-Wiki
Upstream event: inhibition, EKR1/2 signaling pathway
Downstream event: Aberrant, synaptic formation and plasticity

Part of:
- Estrogen antagonism leading to increased risk of autism-like behavior (AOP 522)